Caption: Model summarizing current understanding of gonadotropin hormone receptor post-endocytic pathways and receptor signaling from VEEs. The trafficking of FSHR and LHR to the VEE is inextricably linked to the receptor's signal output, whereby the manipulation of which at distinct steps results in different trafficking and signal profiles. (A) Following ligand-activation FSHR internalizes to the very early endosome (VEE). The VEE differs from the early endosome (EE) in its smaller size and neither contain EEA1 nor Rab5, classical markers for the EE. During receptor-mediated endocytosis of FSHR into a clathrin-coated pit, the PDZ domain protein, GIPC, is recruited at the cytosolic interface of the GPCR. Receptor then enters the complex endosomal network where it is primarily localized to the VEE. There are two types of VEE depicted, one contains the adaptor protein, APPL1 (see text), and one is without. GIPC dissociates before FSHR enters the VEE. From the VEE receptor is able to elicit downstream signaling cascades, including cAMP generation and ERK1/2 activation. This cAMP/PKA signal phosphorylates APPL1 on Serine 410. Receptor is trafficked to APPL1 positive VEEs, where the unphosphorylated APPL1 negatively regulates endosomal cAMP signaling. The phosphorylated APPL1 is required for receptor recycling back to the plasma membrane. (B) The receptor can be rerouted from the VEE to the EE by the loss of GIPC or disruptions in the receptors ability to interact with this PDZ protein. Loss of GIPC results in the trafficking of the receptor from the VEE pathway to the EE and loss of plasma membrane recycling. While endosomal cAMP signaling is not affected, ERK signaling profile is more transient as the receptor only rapidly passes through the VEE to the EE. (C) Loss of APPL1 does not alter the endosomal organization of the receptor but inhibits recycling. The “trapped” receptor in the VEE compartment results in increases in endosomal cAMP signaling due to APPL1's role in negative regulation of G protein signaling, but without impacting ERK signal profile. (D) Manipulating the ability of APPL1 to be phosphorylated on Serine 410, either by inhibition of PKA activity or mutation of serine 410 to alanine, specifically inhibits recycling but not cAMP endosomal signaling.
Paper: Intracellular Follicle-Stimulating Hormone Receptor Trafficking and Signaling. Niamh Sayers, et al. Front Endocrinol (Lausanne). 2018;9:653. PMC6225286, F2
Pathway figure: Model summarizing current understanding of gonadotropin hormone receptor post-endocytic pathways and receptor signaling from VEEs
